Left side:
- 11-hydroxycucurbitadienol [11α-hydroxycucurbitadienol]: CHEBI:138972; formula C30H50O2, charge 0; SMILES CC(C)=CCC[C@@H](C)[C@H]1CC[C@@]2(C)[C@@H]3CC=C4[C@@H](CC[C@H](O)C4(C)C)[C@]3(C)[C@H](O)C[C@]12C
- reduced [NADPH--hemoprotein reductase]: GENERIC:11964; reactive part FMNH2 (CHEBI:57618)
- O2 [dioxygen]: CHEBI:15379; formula O2, charge 0; SMILES O=O
Right side:
- 11-oxocucurbitadienol: CHEBI:138973; formula C30H48O2, charge 0; SMILES CC(C)=CCC[C@@H](C)[C@H]1CC[C@@]2(C)[C@@H]3CC=C4[C@@H](CC[C@H](O)C4(C)C)[C@]3(C)C(=O)C[C@]12C
- oxidized [NADPH--hemoprotein reductase]: GENERIC:11965; reactive part FMN (CHEBI:58210)
- H(+) [hydron]: CHEBI:15378; formula H, charge 1; SMILES [H+]
- 2 x H2O [water]: CHEBI:15377; formula H2O, charge 0; SMILES O
Reaction SMILES (left to right): [H][C@@]12C/C=C3/C(C)(C)[C@@H](O)CC[C@@]3([H])[C@]1(C)[C@H](O)C[C@@]1(C)[C@@]2(C)CC[C@]1([H])[C@H](C)CCC=C(C)C.CC1=C(C)C=C2C(=C1)NC1=C(NC(=O)NC1=O)N2C[C@H](O)[C@H](O)[C@H](O)COP(=O)([O-])[O-].O=O>>[H][C@@]12C/C=C3/C(C)(C)[C@@H](O)CC[C@@]3([H])[C@]1(C)C(=O)C[C@@]1(C)[C@@]2(C)CC[C@]1([H])[C@H](C)CCC=C(C)C.CC1=C(C)C=C2C(=C1)/N=C1/C(=O)[N-]C(=O)N=C1N2C[C@H](O)[C@H](O)[C@H](O)COP(=O)([O-])[O-].[H]O[H].[H]O[H].[H+]
Status: approved, chemically balanced.

Enzymes curated in Swiss-Prot (1 proteins, 1 organisms):
- Siraitia grosvenorii (Monk's fruit) (Momordica grosvenorii): CYP87D18, Cucurbitadienol 11-hydroxylase (K7NBR2; physiological direction left-to-right; experimental; PMID:26903528)

Literature: PMID:26903528

These participants make up RHEA:55516: 11-hydroxycucurbitadienol + reduced [NADPH--hemoprotein reductase] + O2 = 11-oxocucurbitadienol + oxidized [NADPH--hemoprotein reductase] + 2 H2O + H(+)
Cross-references: MetaCyc RXN-18954; KEGG R12009
Comment: RHEA:55516 part of RHEA:55508
